EC 3.4.24.27: thermolysin (BRENDA) (part 1 of 8)
Reaction: preferential cleavage: -/-Leu > -/-Phe
Class: Hydrolases > Acting on peptide bonds (peptidases) > Metalloendopeptidases
Synonyms: Thermoase, EC 3.4.24.4, Bacillus thermoproteolyticus neutral proteinase, Proteinase, Bacillus thermoproteolyticus neutral, Thermoase Y10, TLN, Neutral metalloproteinase, Thermostable neutral proteinase, proteinase type X, TL, protease type X, TLP-ste, TLP, NprM, thermolysin-like protease, hspA, thermolysin, thermoase PC10F, protex 14L, LIC13322

Protein:
- Aspergillus oryzae, Bacillus thermoproteolyticus, Macrococcus caseolyticus, Bacillus proteolyticus, Homo sapiens, Staphylococcus pseudintermedius, Bacillus cereus, Bacillus sp. (in: Bacteria), Geobacillus stearothermophilus, Bacillus thermoproteolyticus Rokko [Morihara 1971, Ohta 1966, Desmazeaud 1971, Nurul Alam 1996, Inagaki 1994, Marcotte 1993, Zamai 1991, Yang 1994, Christianson 1988, Kitagishi 1986, Kitagishi 1984, Maycock 1981, Gray 1987, Feder 1974, Titani 1972, Weaver 1977, Fujiwara 1974, Colman.P.M.; Jansonius 1972, Morihara 1968, Holland 1992, Takeuchi 1999, Murakami 2001, Marie-Claire 1998, Inouye 1997, Kuzuya 2001]
- further papers [Muta 2002, English 1999, Oyama 1992, Oneda 2004, Muta 2004, Kawasaki 2005, Oda 2005, Lapointe 2004, NNegue 2006, Matsumiya 2004, Hernandez-Ledesma 2006, Matsumiya 2005, Yasukawa 2007a, Inouye 2007a, Inouye 2007b, Gragnani 2007, Hashida 2007a, Hashida 2007b, Gokhale 2007, Pazhang 2006, Blumberger 2007, Hu 2008, Owen 2007, Yasukawa 2007b, Yasukawa 2006]
- further papers [Wladyka 2008, Liu 2008, Kusano 2009, Khan 2009, Khan 2010, Liu 2010, Adekoya 2009, Asaoka 2009, Kusano 2010a, Kusano 2010b, Hu 2009, Matsumiya 2011, Ceruso 2012, Menach 2010, Eijsink 2011, Chen 2012, Sato 2012, Adekoya 2014, Hardre 2014, Guinane 2015, Kim 2015, Ripp 2018, Osago 2018]
- Rokko; Bacillus thermoproteolyticus, Bacillus thermoproteolyticus Rokko [Marie-Claire 1997, Ligne 1997, Kudryashova 1998, Baltora-Rosset 1999]
- commercial available thermolysin; Bacillus thermoproteolyticus [Gettins 1988, Grobelny 1992, Durrant 1986, Nakanishi 1986, Nishino 1978, Morgan 1978, Rasnick 1978, Kam 1979, Nishino 1979, Holmes 1981, Kester 1977, Tajima 1976, Matthews 1972, Hersh 1986]
- commercial preparation; Bacillus thermoproteolyticus [Kamo 2005]
- enzyme immobilized on Celite; Bacillus thermoproteolyticus [Perez-Victoria 2006]
- expressed in Escherichia coli; Bacillus thermoproteolyticus [Inouye 2006]
- formerly Bacillus stearothermophilus; Geobacillus stearothermophilus [Ke 2013]
- gene npr; Bacillus thermoproteolyticus [Tatsumi 2007]
- genes npr and nprT; Geobacillus stearothermophilus, Geobacillus stearothermophilus MK232 [Inouye 2007b]
- immobilized enzyme; Bacillus thermoproteolyticus [Pedersen 2005]
- subspecies Bacillus thermoproteolyticus rokko; Bacillus thermoproteolyticus [Marguerre 2009]
- K0EFJ2 (isolated from a marine sediment of South China Sea, gene HSPA); Halobacillus sp., Halobacillus sp. SCSIO 20089 [Yang 2013]
- npr (P00800); Bacillus thermoproteolyticus [Gaucher 2002, Gaucher 1999, Kusano 2006, Takita 2008, Cronier 2008, Dong 2008, Englert 2010, Birrane 2014, Menach 2012, Rocha-Martin 2018]
- Q72M68; Leptospira interrogans serovar Copenhageni, Leptospira interrogans serovar Copenhageni Fiocruz L1-130 [Chura-Chambi 2018]

Reaction and mechanism:
- preferential cleavage: -/-Leu > -/-Phe (classical molecular dynamics simulation., and ab initio quantum mechanics/molecular mechanics, QM/MM, investigation of the Glu143-assisted water addition mechanism in thermolysin peptide hydrolysis. The mechanism consists of three distinct steps: (i) a Zn-bound water molecule is deprotonated by Glu143 and attacks the carbonyl bond of the substrate; (ii) Glu143 transfers the proton to the amide nitrogen atom; (iii) the nitrogen atom is protonated and the peptide bond is irreversibly broken. Transition state stabilization for nucleophilic attack is achieved by formation of a weak coordination bond between the substrate carbonyl oxygen atom and the Zn ion and of three strong hydrogen bonds between the substrate and protonated His231 and two solvent molecules, overview); Bacillus thermoproteolyticus [Blumberger 2007]
- preferential cleavage: -/-Leu > -/-Phe (substrate turnover is associated with hinge bending that leads to a closed conformation. Product release regenerates the open form, such that steady-state catalysis involves a continuous closing/opening cycle. Elements in the periphery of the two lobes are most mobile. These peripheral regions undergo quite pronounced structural changes during the catalytic cycle. In contrast, active site residues exhibit only a moderate degree of backbone flexibility, and the central zinc appears to be in a fairly rigid environment. The hydrogen/deuterium exchange behavior of catalytically active thermolysin is indistinguishable from that of the free enzyme); Bacillus thermoproteolyticus [Liu 2008]

Natural substrates and products:
- autodegradation at position 154155; Bacillus sp. (in: Bacteria) [Matsumiya 2011]
- isolated intact chloroplast from Spinacia oleracea are treated with thermolysin, mass spectrometric analysis and two-dimensional analysis of shedded envelope proteins, including 28 kDa ribonucleoprotein, cytosolic HSP70/Com70, translocon Tic40-like protein, ClpC, HSP70, and hexokinase 1, overview; Bacillus thermoproteolyticus [Hardre 2014]
- thermolysin selectively digests the dermo-epidermal junction of epidermal sheets used for burnt persons, overview; Homo sapiens [Gragnani 2007]
- N-carbobenzoxy-L-Asp-L-Phe-methyl ester + H2O -> ?; Bacillus thermoproteolyticus [Marguerre 2009]

Substrates and products:
- binding of substrates to the active site of thermolysin, overview; Bacillus thermoproteolyticus [Birrane 2014]
- digestion of brain homogenates from healthy and scrapie-affected sheep as well as healthy and BSE-affected cattle, the PK digestion results in the amino-terminal truncation of PrPSc-producing PrP species with molecular weights of approx 17, 21, and 27 kDa that can only be detected with antibodies binding to the carboxy-terminal region of PrP, the so-called protease-resistant core or PrP27-30, overview; Bacillus thermoproteolyticus [Owen 2007]
- enzyme additionally catalyzes the transesterification of vinyl laurate to several sucrose-containing tri- and tetrasaccharides. Preferred position of acylation is the 2-OH group of the alpha-D-glucopyranose moiety linked 1 to 2 to the beta-D-fructofuranose unit; Bacillus thermoproteolyticus [Perez-Victoria 2006]
- enzyme catalyzes the formation of beta-cyclodextrin esters using vinyl esters of butyrate, decanoate and laurate, as acyl donors in dimethylsulfoxide. Esterification occurs exclusively at the glucose C-2 position. Enzyme also catalyzes the synthesis of alpha-, beta-, gamma- and maltosyl-beta-cyclodextrin esters with vinyl laurate as the acyl donor in dimethylsulfoxide and dimethylformamide; Bacillus thermoproteolyticus [Pedersen 2005]
- preferentially, peptide bonds preceding hydrophobic residues are hydrolyzed, such as I, L or F at P1' position. The enzyme less frequently also cleaves substrates with hydrophilic residues such as E, T or Q in the P1' position; Staphylococcus pseudintermedius [Wladyka 2008]
- specificity overview: hydrolyzes peptide bonds with amino groups of hydrophobic amino acids (Phe, Leu, Ala, Val, Ile but not Trp); Macrococcus caseolyticus [Desmazeaud 1971]
- specificity overview: no exopeptidase activity; Macrococcus caseolyticus [Desmazeaud 1971]
- specificity overview: oligopeptides; Aspergillus oryzae, Bacillus thermoproteolyticus [Morihara 1971]
- specificity overview: various synthetic peptides; Aspergillus oryzae, Bacillus thermoproteolyticus [Morihara 1968]
- synthesis and evaluation of substrates useful for the selective and sensitive assay of thermolysin, overview; Bacillus thermoproteolyticus [Kim 2015]
- the enzyme has low affinity for alkaline or acid P1' residues, poor activity with N-[3-(2-furyl)acryloyl]-Glu-Glu-OH , no activity with N-[3-(2-furyl)acryloyl]-Ala-Arg-OH; Halobacillus sp., Halobacillus sp. SCSIO 20089 [Yang 2013]
- the major site for thermolysin cleavage specificity, (the S1' site), accepts large hydrophobic residues. Thermolysin preferentially cleaves at the N-terminal side of hydrophobic or bulky amino side chains such as Leu, Phe, Ile and Val. Thermolysin also cleaves bonds of Met, His, Tyr, Ala, Asn, Ser, Thr, Gly, Lys, Glu or Asp at the P1' site; Bacillus cereus, Bacillus thermoproteolyticus [Adekoya 2009]
- thermolysin is a thermostable neutral metalloproteinase and performs autocatalytic cleavage for pro-enzyme activation; Bacillus thermoproteolyticus [Yasukawa 2007b]
- thermolysin performs Co2+-stimulable autolysis; Bacillus thermoproteolyticus [Hashida 2007b]
- (7-methoxycoumarin-4-yl) acetyl-L-Pro-L-Leu-Gly-L-Leu-[N3-(2,4-dinitrophenyl)-L-2,3-diaminopropionyl]-L-Ala-L-Arg-NH2 + H2O -> ? (fluorescent substrate); Bacillus thermoproteolyticus [Muta 2002]
- (7-methoxycoumarin-4-yl) acetyl-L-Pro-L-Leu-Gly-L-Leu-[N3-(2,4-dinitrophenyl)-L-2,3-diaminopropionyl]-L-Ala-L-Arg-NH2 + H2O -> ? (i.e. MOCAc-PLGL(Dpa)AR, fluorescent substrate); Bacillus thermoproteolyticus [Oneda 2004]
- (7-methoxycoumarin-4-yl)acetyl-Arg-Pro-Pro-Gly-Phe-Ser-Ala-Phe-Lys-(2,4-dinitrophenyl)-OH + H2O -> ? (a bradykinin-like substrate); Bacillus thermoproteolyticus [Adekoya 2014]
- (7-methoxycoumarin-4yl) acetyl-L-Pro-L-Leu-Gly-L-Leu-[N3-(2,4-dinitrophenyl)-L-2,3-diamino-propionyl]-L-Ala-L-Arg-NH2 + H2O -> ?; Bacillus thermoproteolyticus [Marguerre 2009]
- (europium(III) complex of a modified terpyridine)-K1K1K1-GFSAK1K1K-black hole quencher 2 + H2O -> ? (thermolysin cleaves the substrates at the glycine-phenylalanine bond); Bacillus thermoproteolyticus [Marguerre 2009]
- (europium(III) complex of a modified terpyridine)-K1K2K2GFSAK2K-black hole quencher 2 + H2O -> ? (thermolysin cleaves the substrates at the glycine-phenylalanine bond); Bacillus thermoproteolyticus [Marguerre 2009]
- (europium(III) complex of a modified terpyridine)-K1K2K2GFSAK2K2K-black hole quencher 2 + H2O -> ? (thermolysin cleaves the substrates at the glycine-phenylalanine bond); Bacillus thermoproteolyticus [Marguerre 2009]
- 1-beta-D-arabinofuranosyl-N4-lauroylcytosine + H2O -> ?; Bacillus thermoproteolyticus [Khan 2009]
- 11S soy protein + H2O -> ?; Bacillus thermoproteolyticus [Asaoka 2009]
- 2-hydroxy-N-(4-methyl-2-nitrophenyl)-3-nitrobenzamide + H2O -> ?; Bacillus thermoproteolyticus [Khan 2009]
- 2-N-(4-[4'-N',N'-(dimethylamino)phenylazo]-benzoyl-L-serinyl-L-phenylalanylamido)-N''-ethylaminonaphthalene-5-sulfonic acid + H2O -> ?; Bacillus thermoproteolyticus [Englert 2010]
- 3-(2-furylacryloyl)-glycyl-L-leucine amide + H2O -> ?; Bacillus thermoproteolyticus, Bacillus thermoproteolyticus Rokko [Kudryashova 1998]
- 5,6-carboxyfluorescein-PAGLAC(Alexa Fluor 647)-NH2 + H2O -> 5,6-carboxyfluorescein-PAG + LAC(Alexa Fluor 647)-NH2; Geobacillus stearothermophilus [Ripp 2018]
- 5,6-carboxyfluorescein-PAGLAC(Cy5)-NH2 + H2O -> 5,6-carboxyfluorescein-PAG + LAC(Cy5)-NH2; Geobacillus stearothermophilus [Ripp 2018]
- 5,6-carboxyfluorescein-PSVAGLAGGC(Alexa Fluor 647)-NH2 + H2O -> 5,6-carboxyfluorescein-PSVAG + LAGGC(Alexa Fluor 647)-NH2; Geobacillus stearothermophilus [Ripp 2018]
- 5,6-carboxyfluorescein-PSVAGLAGGC(Cy5)-NH2 + H2O -> 5,6-carboxyfluorescein-PSVAG + LAGGC(Cy5)-NH2; Geobacillus stearothermophilus [Ripp 2018]
- 5,6-carboxyfluorescein-PVAGLAGC(Cy5)-NH2 + H2O -> 5,6-carboxyfluorescein-PVAG + LAGC(Cy5)-NH2; Geobacillus stearothermophilus [Ripp 2018]
- 5-bromo-N-(4-bromophenyl)-2-hydroxy-3-nitro-benzamide + H2O -> ?; Bacillus thermoproteolyticus [Khan 2009]
- 7S soy protein + H2O -> ?; Bacillus thermoproteolyticus [Asaoka 2009]
- [3H]leucine enkephalin + H2O -> ?; Bacillus thermoproteolyticus, Bacillus thermoproteolyticus Rokko [Marie-Claire 1997]
- [3H]Tyr-Gly-Gly-Phe-Leu + H2O -> ?; Bacillus thermoproteolyticus [Gaucher 1999]
- Ac-Gly-Leu-Ala-methylamide + H2O => ? (model substrate, enzyme-substrate complex, docking structures, overview); Bacillus thermoproteolyticus [Blumberger 2007]
- alpha-1-antichymotrypsin + H2O -> ? (cleavage within the sequence LSA-LVE); Staphylococcus pseudintermedius [Wladyka 2008]
- alpha-1-antitrypsin + H2O -> ? (cleavage within the sequence AMF-LEA); Staphylococcus pseudintermedius [Wladyka 2008]
- alphaS1-casein + H2O -> caseicin A + ? (product: antimicrobial peptide product caseicin A = IKHQGLPQE); Bacillus thermoproteolyticus [Guinane 2015]
- azocasein + H2O -> ?; Bacillus thermoproteolyticus, Staphylococcus pseudintermedius [Matsumiya 2005, Wladyka 2008]
- Azocoll + H2O -> ?; Staphylococcus pseudintermedius [Wladyka 2008]
- benzyloxycarbonyl-(4-nitro)Phe-Leu-Ala + H2O -> ?; Bacillus thermoproteolyticus [Morgan 1978]
- benzyloxycarbonyl-Asp + Phe-methylester -> benzyloxycarbonyl-Asp-Phe methyl ester + H2O; Bacillus thermoproteolyticus [Durrant 1986, Nakanishi 1986]
- benzyloxycarbonyl-Gly-(4-nitro)Phe-Leu-Ala + H2O -> ?; Bacillus thermoproteolyticus [Morgan 1978]
- benzyloxycarbonyl-Gly-Gly-(4-nitro)Phe-Leu-Ala + H2O -> ?; Bacillus thermoproteolyticus [Morgan 1978]
- benzyloxycarbonyl-Gly-Gly-Phe-Leu-Ala + H2O -> ?; Bacillus thermoproteolyticus [Morgan 1978]
- benzyloxycarbonyl-Gly-Phe-Leu-Ala + H2O -> ?; Bacillus thermoproteolyticus [Morgan 1978]
- benzyloxycarbonyl-Phe-Leu-Ala + H2O -> ?; Bacillus thermoproteolyticus [Morgan 1978]

References:
[Morihara 1971] Morihara, K.; Tsuzuki, H. Comparative study of various neutral proteinases from microorganisms: specificity with oligopeptides (1971), Arch. Biochem. Biophys., 146, 291-296.
[Ohta 1966] Ohta, Y.; Ogura, Y.; Wada, A. Thermostable protease from thermophilic bacteria. I. Thermostability, physiocochemical properties, and amino acid composition (1966), J. Biol. Chem., 241, 5919-5925.
[Desmazeaud 1971] Desmazeaud, M.J.; Hermier, J.H. Specificity of the nuclear protease produced by Micrococcus caseolyticus (1971), Eur. J. Biochem., 19, 51-55.
[Nurul Alam 1996] Nurul Alam, M.; Tadasa, K.; Kayahara, H. Kinetic behavior of activation of thermolysin by normal alcohols (1996), Biotechnol. Lett., 18, 45-50.
[Inagaki 1994] Inagaki, T.; Tadasa, K.; Kayahara, H. Modification effects of organic solvents on microenvironment of the enzyme in thermolysin-catalyzed peptide synthesis of N-(benzyloxycarbonyl)-L-phenylalanyl-L-phenylalanine methyl ester (1994), Biosci. Biotechnol. Biochem., 58, 1439-1442.
[Marcotte 1993] Marcotte, P.A.; Henkin, J. Characterization of the activation of pro-urokinase by thermolysin (1993), Biochim. Biophys. Acta, 1161, 105-112.
[Zamai 1991] Zamai, M.; Fassina, G. Mobile phase effects in the high-performance affinity purification of thermolysin (1991), J. Chromatogr., 549, 195-205.
[Yang 1994] Yang, J.J.; van Wart, H.E. Kinetics of hydrolysis of dansyl peptide substrates by thermolysin: analysis of fluorescence changes and determination of steady-state kinetic parameters (1994), Biochemistry, 33, 6508-6515.
[Gettins 1988] Gettins, P. Thermolysin-inhibitor complexes examined by 31P and 113Cd NMR spectroscopy (1988), J. Biol. Chem., 263, 10208-10211.
[Grobelny 1992] Grobelny, D.; Poncz, L.; Galardy, R.E. Inhibition of human skin fibroblast collagenase, thermolysin, and Pseudomonas aeruginosa elastase by peptide hydroxamic acids (1992), Biochemistry, 31, 7152-7154.
[Christianson 1988] Christianson, D.W.; Lipscomb, W.N. Comparison of carboxypeptidase A and thermolysin: inhibition by phosphonamidates (1988), J. Am. Chem. Soc., 110, 5560-5565.
[Kitagishi 1986] Kitagishi, K.; Hiromi, K. Binding between thermolysin and its specific inhibitor, N-phosphoryl-L-leucyl-L-tryptophan (PLT) (1986), J. Biochem., 99, 191-197.
[Kitagishi 1984] Kitagishi, K.; Hiromi, K. Binding between thermolysin and its specific inhibitor, phosphoramidon (1984), J. Biochem., 95, 529-534.
[Maycock 1981] Maycock, A.L.; DeSousa, D.M.; Payne, L.G.; ten Broeke, J.; Wu, M.T.; Patchett, A.A. Inhibition of thermolysin by N-carboxymethyl dipeptides (1981), Biochem. Biophys. Res. Commun., 102, 963-969.
[Gray 1987] Gray, R.D.; Pierce, W.M.; Harrod, J.W.; Rademacher, J.M. Inhibition of thermolysin by bifunctional N-carboxyalkyl dipeptides (1987), Arch. Biochem. Biophys., 256, 692-698.
[Durrant 1986] Durrant, I.; Beynon, R.J.; Rodgers, P.B. The effect of inhibitors on thermolysin-catalyzed peptide bond synthesis (1986), Biochem. Soc. Trans., 14, 143.
[Nakanishi 1986] Nakanishi, K.; Kimura, Y.; Matsuno, R. Kinetics and equilibrium of enzymatic synthesis of peptides in aqueous/organic biphasic systems. Thermolysin-catalyzed synthesis of N-(benzyloxycarbonyl)-L-aspartyl-L-phenylalanine methyl ester [published erratum appears in Eur J Biochem 1987 Sep 15;167(3):601] (1986), Eur. J. Biochem., 161, 541-549.
[Feder 1974] Feder, J.; Brougham, L.R.; Wildi, B.S. Inhibition of thermolysin by dipeptides (1974), Biochemistry, 13, 1186-1189.
[Titani 1972] Titani, K.; Hermodson, M.A.; Ericsson, L.H.; Walsh, K.A.; Neurath, H. Amino acid sequence of thermolysin. Isolation and characterization of the fragments obtained by cleavage with cyanogen bromide (1972), Biochemistry, 11, 2427-2435.
[Nishino 1978] Nishino, N.; Powers, J.C. Peptide hydroxamic acids as inhibitors of thermolysin (1978), Biochemistry, 17, 2846-2850.
[Morgan 1978] Morgan, G.; Fruton, J.S. Kinetics of the action of thermolysin on peptide substrates (1978), Biochemistry, 17, 3562-3568.
[Rasnick 1978] Rasnick, D.; Powers, J.C. Active site directed irreversible inhibition of thermolysin (1978), Biochemistry, 17, 4363-4369.
[Kam 1979] Kam, C.M.; Nishino, N.; Powers, J.C. Inhibition of thermolysin and carboxypeptidase A by phosphoramidates (1979), Biochemistry, 18, 3032-3038.
[Nishino 1979] Nishino, N.; Powers, J.C. Design of potent reversible inhibitors for thermolysin. Peptides containing zinc coordinating ligands and their use in affinity chromatography (1979), Biochemistry, 18, 4340-4347.
[Holmes 1981] Holmes, M.A.; Matthews, B.W. Binding of hydroxamic acid inhibitors to crystalline thermolysin suggests a pentacoordinate zinc intermediate in catalysis (1981), Biochemistry, 20, 6912-6920.
[Weaver 1977] Weaver, L.H.; Lester, W.R.; Matthews, B.W. A crystallographic study of the complex of phosphoramidon with thermolysin. A model for the presumed catalytic transition state and for the binding of extended substances (1977), J. Mol. Biol., 114, 119-132.
[Kester 1977] Kester, W.R.; Matthews, B.W. Crystallographic study of the binding of dipeptide inhibitors to thermolysin: implications for the mechanism of catalysis (1977), Biochemistry, 16, 2506-2516.
[Tajima 1976] Tajima, M.; Urabe, I.; Yutani, K.; Okada, H. Role of calcium ions in the thermostability of thermolysin and Bacillus subtilis var. amylosacchariticus neutral protease (1976), Eur. J. Biochem., 64, 243-247.
[Matthews 1972] Matthews, B.W.; Colman, P.M.; Jansonius, J.N.; Titani, K.; Walsh, K.A.; Neurath, H. Structure of thermolysin (1972), Nat. New Biol., 238, 41-43.
[Hersh 1986] Hersh, L.B.; Morihara, K. Comparison of the subsite specificity of the mammalian neutral endopeptidase 24.11 (enkephalinase) to the bacterial neutral endopeptidase thermolysin (1986), J. Biol. Chem., 261, 6433-6437.
[Fujiwara 1974] Fujiwara, K.; Tsuru, D. Affinity chromatography of neutral and alkaline proteases from Bacillus subtilis and of thermolysin (1974), J. Biochem., 76, 883-886.
[Colman.P.M.; Jansonius 1972] Colman.P.M.; Jansonius, J.N.; Matthews, B.M. The structure of thermolysin: an electron density map at 2-3 A resolution (1972), J. Mol. Biol., 70, 701-724.
[Morihara 1968] Morihara, K.; Tsuzuki, H.; Oka, T. Comparison of the specificities of various neutral proteinases from microorganisms (1968), Arch. Biochem. Biophys., 123, 572-588.
[Holland 1992] Holland, D.R.; Tronrud, D.E.; Pley, H.W.; Flaherty, K.M.; Stark, W.; Jansonius, J.N.; McKay, D.B.; Matthews, B.W. Structural comparison suggests that thermolysin and related neutral proteases undergo hinge-bending motion during catalysis (1992), Biochemistry, 31, 11310-11316.
[Gaucher 2002] Gaucher, J.F.; Selkti, M.; Prange, T.; Tomas, A. The 2.2 A resolution structure of thermolysin (TLN) crystallized in the presence of potassium thiocyanate (2002), Acta Crystallogr. Sect. D, 58, 2198-2200.
[Marie-Claire 1997] Marie-Claire, C.; Ruffet, E.; Antonczak, S.; Beaumont, A.; O'Donohue, M.; Roques, B.P.; Fournie-Zaluski, M.C. Evidence by site-directed mutagenesis that arginine 203 of thermolysin and arginine 717 of neprilysin (neutral endopeptidase) play equivalent critical roles in substrate hydrolysis and inhibitor binding (1997), Biochemistry, 36, 13938-13945.
[Gaucher 1999] Gaucher, J.F.; Selkti, M.; Tiraboschi, G.; Prange, T.; Roques, B.P.; Tomas, A.; Fournie-Zaluski, M.C. Crystal structures of alpha-mercaptoacyldipeptides in the thermolysin active site: structural parameters for a Zn monodentation or bidentation in metalloendopeptidases (1999), Biochemistry, 38, 12569-12576.
[Ligne 1997] Ligne, T.; Pauthe, E.; Monti, J.P.; Gacel, G.; Larreta-Garde, V. Additional data about thermolysin specificity in buffer- and glycerol-containing media (1997), Biochim. Biophys. Acta, 1337, 143-148.
[Kudryashova 1998] Kudryashova, E.V.; Mozhaev, V.V.; Balny, C. Catalytic activity of thermolysin under extremes of pressure and temperature: modulation by metal ions (1998), Biochim. Biophys. Acta, 1386, 199-210.
[Takeuchi 1999] Takeuchi, T.; Bottcher, A.; Quezada, C.M.; Meade, T.J.; Gray, H.B. Inhibition of thermolysin and human alpha-thrombin by cobalt(III) Schiff base complexes (1999), Bioorg. Med. Chem., 7, 815-819.
[Murakami 2001] Murakami, Y.; Chiba, K.; Oda, T.; Hirata, A. Novel kinetic analysis of enzymatic dipeptide synthesis: effect of pH and substrates on thermolysin catalysis (2001), Biotechnol. Bioeng., 74, 406-415.
[Marie-Claire 1998] Marie-Claire, C.; Ruffet, E.; Tiraboschi, G.; Fournie-Zaluski, M.C. Differences in transition state stabilization between thermolysin (EC 3.4.24.27) and neprilysin (EC 3.4.24.11) (1998), FEBS Lett., 438, 215-219.
[Inouye 1997] Inouye, K.; Lee, S.B.; Nambu, K.; Tonomura, B. Effects of pH, temperature, and alcohols on the remarkable activation of thermolysin by salts (1997), J. Biochem., 122, 358-364.
[Kuzuya 2001] Kuzuya, K.; Inouye, K. Effects of cobalt-substitution of the active zinc ion in thermolysin on its activity and active-site microenvironment (2001), J. Biochem., 130, 783-788.
[Muta 2002] Muta, Y.; Inouye, K. Inhibitory effects of alcohols on thermolysin activity as examined using a fluorescent substrate (2002), J. Biochem., 132, 945-951.
[Baltora-Rosset 1999] Baltora-Rosset, S.; Aboubeker, A.; Dupradeau, F.Y.; Pauthe, E.; Gacel, G.A.; Larreta-Garde, V.; Monti, J.P. Structural studies by 1H NMR and molecular modeling of peptide substrates of thermolysin in relation with its proteasic activity in water and glycerol (1999), J. Biomol. Struct. Dyn., 16, 1061-1074.
[English 1999] English, A.C.; Done, S.H.; Caves, L.S.; Groom, C.R.; Hubbard, R.E. Locating interaction sites on proteins: the crystal structure of thermolysin soaked in 2% to 100% isopropanol (1999), Proteins, 37, 628-640.
[Oyama 1992] Oyama, K. The industrial production of aspartame (1992), Chirality Ind., 1, 237-247.
[Kamo 2005] Kamo, M.; Inouye, K.; Nagata, K.; Tanokura, M. Preliminary X-ray crystallographic analysis of thermolysin in the presence of 4 M NaCl (2005), Acta crystallogr. Sect. D, 61, 710-712.
[Oneda 2004] Oneda, H.; Muta, Y.; Inouye, K. Substrate-dependent activation of thermolysin by salt (2004), Biosci. Biotechnol. Biochem., 68, 1811-1813.
[Muta 2004] Muta, Y.; Oneda, H.; Inouye, K. Inhibitory effects of alcohols on the activity of human matrix metalloproteinase 7 (matrilysin) (2004), Biosci. Biotechnol. Biochem., 68, 2649-2652.
[Kawasaki 2005] Kawasaki, T.; Hoshino, Y.; Ishizu, Y.; Mizushiro, Y.; Okahata, Y. Control of hydrolysis and condensation activities of thermolysin by ultrasound irradiation (2005), Chem. Lett., 34, 1602-1603.
[Oda 2005] Oda, K.; Takahashi, T.; Takada, K.; Tsunemi, M.; Ng, K.K.; Hiraga, K.; Harada, S. Exploring the subsite-structure of vimelysin and thermolysin using FRETS-libraries (2005), FEBS Lett., 579, 5013-5018.
[Lapointe 2004] Lapointe, J.; Molle, D.; Gauthier, S.F.; Pouliot, Y. Effect of calcium on thermolysin hydrolysis of ?-casein tryptic peptides (2004), Int. Dairy J., 14, 185-193.
[NNegue 2006] NNegue, M.; Miclo, L.; Girardet, J.; Campagna, S.; Molle, D.; Gaillard, J. Proteolysis of bovine ?-lactalbumin by thermolysin during thermal denaturation (2006), Int. Dairy J., 16, 1157-1167.
[Matsumiya 2004] Matsumiya, Y.; Nishikawa, K.; Aoshima, H.; Inouye, K.; Kubo, M. Analysis of autodegradation sites of thermolysin and enhancement of its thermostability by modifying Leu155 at an autodegradation site (2004), J. Biochem., 135, 547-553.
[Kusano 2006] Kusano, M.; Yasukawa, K.; Hashida, Y.; Inouye, K. Engineering of the pH-dependence of thermolysin activity as examined by site-directed mutagenesis of Asn112 located at the active site of thermolysin (2006), J. Biochem., 139, 1017-1023.
[Hernandez-Ledesma 2006] Hernandez-Ledesma, B.; Ramos, M.; Recio, I.; Amigo, L. Effect of beta-lactoglobulin hydrolysis with thermolysin under denaturing temperatures on the release of bioactive peptides (2006), J. Chromatogr. A, 1116, 31-37.
[Matsumiya 2005] Matsumiya, Y.; Nishikawa, K.; Inouye, K.; Kubo, M. Mutational effect for stability in a conserved region of thermolysin (2005), Lett. Appl. Microbiol., 40, 329-334.
[Inouye 2006] Inouye, K.; Minoda, M.; Takita, T.; Sakurama, H.; Hashida, Y.; Kusano, M.; Yasukawa, K. Extracellular production of recombinant thermolysin expressed in Escherichia coli, and its purification and enzymatic characterization (2006), Protein Expr. Purif., 46, 248-255.
[Pedersen 2005] Pedersen, N.R.; Kristensen, J.B.; Bauw, G.; Ravoo, B.J.; Darcy, R.; Larsen, K.L.; Pedersen, L.H. Thermolysin catalyzes the synthesis of cyclodextrin esters in DMSO (2005), Tetrahedron, 16, 615-622.
[Perez-Victoria 2006] Perez-Victoria, I.; Morales, J.C. Regioselectivity in acylation of oligosaccharides catalyzed by the metalloprotease thermolysin (2006), Tetrahedron, 62, 2361-2369.
[Yasukawa 2007a] Yasukawa, K.; Inouye, K. Improving the activity and stability of thermolysin by site-directed mutagenesis (2007), Biochim. Biophys. Acta, 1774, 1281-1288.
[Takita 2008] Takita, T.; Aono, T.; Sakurama, H.; Itoh, T.; Wada, T.; Minoda, M.; Yasukawa, K.; Inouye, K. Effects of introducing negative charges into the molecular surface of thermolysin by site-directed mutagenesis on its activity and stability (2008), Biochim. Biophys. Acta, 1784, 481-488.
[Inouye 2007a] Inouye, K.; Nakamura, K.; Kusano, M.; Yasukawa, K. Improvement in performance of affinity gels containing Gly-D-Phe as a ligand to thermolysin due to increasing the spacer chain length (2007), Biosci. Biotechnol. Biochem., 71, 2083-2086.
[Inouye 2007b] Inouye, K.; Kusano, M.; Hashida, Y.; Minoda, M.; Yasukawa, K. Engineering, expression, purification, and production of recombinant thermolysin (2007), Biotechnol. Annu. Rev., 13, 43-64.
[Gragnani 2007] Gragnani, A.; Sobral, C.S.; Ferreira, L.M. Thermolysin in human cultured keratinocyte isolation (2007), Braz. J. Biol., 67, 105-109.
[Tatsumi 2007] Tatsumi, C.; Hashida, Y.; Yasukawa, K.; Inouye, K. Effects of site-directed mutagenesis of the surface residues Gln128 and Gln225 of thermolysin on its catalytic activity (2007), J. Biochem., 141, 835-842.
[Hashida 2007a] Hashida, Y.; Inouye, K. Kinetic analysis of the activation-and-inhibition dual effects of cobalt ion on thermolysin activity (2007), J. Biochem., 141, 843-853.
[Hashida 2007b] Hashida, Y.; Inouye, K. Molecular mechanism of the inhibitory effect of cobalt ion on thermolysin activity and the suppressive effect of calcium ion on the cobalt ion-dependent inactivation of thermolysin (2007), J. Biochem., 141, 879-888.
[Gokhale 2007] Gokhale, N.H.; Bradford, S.; Cowan, J.A. Stimulation and oxidative catalytic inactivation of thermolysin by copper.Cys-Gly-His-Lys (2007), J. Biol. Inorg. Chem., 12, 981-987.
[Pazhang 2006] Pazhang, M.; Khajeh, K.; Ranjbar, B.; Hosseinkhani, S. Effects of water-miscible solvents and polyhydroxy compounds on the structure and enzymatic activity of thermolysin (2006), J. Biotechnol., 127, 45-53.
[Blumberger 2007] Blumberger, J.; Lamoureux, G.; Klein, M.L. Peptide hydrolysis in thermolysin: ab initio QM/MM investigation of the Glu143-assisted water addition mechanism (2007), J. Chem. Theory Comput., 3, 1837-1850.
[Hu 2008] Hu, Z.; Jiang, J. Molecular dynamics simulations for water and ions in protein crystals (2008), Langmuir, 24, 4215-4223.
[Owen 2007] Owen, J.P.; Maddison, B.C.; Whitelam, G.C.; Gough, K.C. Use of thermolysin in the diagnosis of prion diseases (2007), Mol. Biotechnol., 35, 161-170.
[Yasukawa 2007b] Yasukawa, K.; Kusano, M.; Inouye, K. A new method for the extracellular production of recombinant thermolysin by co-expressing the mature sequence and pro-sequence in Escherichia coli (2007), Protein Eng. Des. Sel., 20, 375-383.
[Yasukawa 2006] Yasukawa, K.; Kusano, M.; Nakamura, K.; Inouye, K. Characterization of Gly-D-Phe, Gly-L-Leu, and D-Phe as affinity ligands to thermolysin (2006), Protein Expr. Purif., 46, 332-336.
[Wladyka 2008] Wladyka, B.; Bista, M.; Sabat, A.J.; Bonar, E.; Grzeszczuk, S.; Hryniewicz, W.; Dubin, A. A novel member of the thermolysin family, cloning and biochemical characterization of metalloprotease from Staphylococcus pseudintermedius (2008), Acta Biochim. Pol., 55, 525-536.
[Cronier 2008] Cronier, S.; Gros, N.; Tattum, M.H.; Jackson, G.S.; Clarke, A.R.; Collinge, J.; Wadsworth, J.D. Detection and characterization of proteinase K-sensitive disease-related prion protein with thermolysin (2008), Biochem. J., 416, 297-305.
[Liu 2008] Liu, Y.H.; Konermann, L. Conformational dynamics of free and catalytically active thermolysin are indistinguishable by hydrogen/deuterium exchange mass spectrometry (2008), Biochemistry, 47, 6342-6351.
[Kusano 2009] Kusano, M.; Yasukawa, K.; Inouye, K. Insights into the catalytic roles of the polypeptide regions in the active site of thermolysin and generation of the thermolysin variants with high activity and stability (2009), J. Biochem., 145, 103-113.
[Khan 2009] Khan, M.T.; Fuskevag, O.M.; Sylte, I. Discovery of potent thermolysin inhibitors using structure based virtual screening and binding assays (2009), J. Med. Chem., 52, 48-61.
[Dong 2008] Dong, M.; Liu, H. Origins of the different metal preferences of Escherichia coli peptide deformylase and Bacillus thermoproteolyticus thermolysin: a comparative quantum mechanical/molecular mechanical study (2008), J. Phys. Chem. B, 112, 10280-10290.
[Marguerre 2009] Marguerre, A.K.; Kraemer, R. Lanthanide-based fluorogenic peptide substrate for the highly sensitive detection of thermolysin (2009), Bioorg. Med. Chem. Lett., 19, 5757-5759.
[Khan 2010] Khan, M.T.; Khan, R.; Wuxiuer, Y.; Arfan, M.; Ahmed, M.; Sylte, I. Identification of novel quinazolin-4(3H)-ones as inhibitors of thermolysin, the prototype of the M4 family of proteinases (2010), Bioorg. Med. Chem., 18, 4317-4327.
[Liu 2010] Liu, Z.; Zhang, P.; Zhou, Y.; Qin, H.; Shen, T. Culture of human intestinal epithelial cell using the dissociating enzyme thermolysin and endothelin-3 (2010), Braz. J. Med. Biol. Res., 43, 451-459.
[Adekoya 2009] Adekoya, O.A.; Sylte, I. The thermolysin family (M4) of enzymes: therapeutic and biotechnological potential (2009), Chem. Biol. Drug Des., 73, 7-16.
[Englert 2010] Englert, L.; Silber, K.; Steuber, H.; Brass, S.; Over, B.; Gerber, H.D.; Heine, A.; Diederich, W.E.; Klebe, G. Fragment-based lead discovery: screening and optimizing fragments for thermolysin inhibition (2010), ChemMedChem, 5, 930-940.
[Asaoka 2009] Asaoka, K.; Yasukawa, K.; Inouye, K. Coagulation of soy proteins induced by thermolysin and comparison of the coagulation reaction with that induced by subtilisin Carlsberg (2009), Enzyme Microb. Technol., 44, 229-234.
[Kusano 2010a] Kusano, M.; Yasukawa, K.; Inouye, K. Synthesis of N-carbobenzoxy-L-aspartyl-L-phenylalanine methyl ester catalyzed by thermolysin variants with improved activity (2010), Enzyme Microb. Technol., 46, 320-325.
[Kusano 2010b] Kusano, M.; Yasukawa, K.; Inouye, K. Effects of the mutational combinations on the activity and stability of thermolysin (2010), J. Biotechnol., 147, 7-16.
[Hu 2009] Hu, Z.; Jiang, J. Chiral separation of racemic phenylglycines in thermolysin crystal: a molecular simulation study (2009), J. Phys. Chem. B, 113, 15851-15857.
[Matsumiya 2011] Matsumiya, Y.; Murata, N.; Inouye, K.; Kubo, M. Further stabilization of Leu155 mutant thermolysins by mutation of an autodegradation site (2011), Appl. Biochem. Biotechnol., 166, 735-743.
[Ceruso 2012] Ceruso, M.; Howe, N.; Malthouse, J.P. Mechanism of the binding of Z-L-tryptophan and Z-L-phenylalanine to thermolysin and stromelysin-1 in aqueous solutions (2012), Biochim. Biophys. Acta, 1824, 303-310.
[Menach 2010] Menach, E.; Yasukawa, K.; Inouye, K. Effects of site-directed mutagenesis of the loop residue of the N-terminal domain Gly117 of thermolysin on its catalytic activity (2010), Biosci. Biotechnol. Biochem., 74, 2457-2462.
[Eijsink 2011] Eijsink, V.; Matthews, B.; Vriend, G. The role of calcium ions in the stability and instability of a thermolysin-like protease (2011), Protein Sci., 20, 1346-1355.
[Birrane 2014] Birrane, G.; Bhyravbhatla, B.; Navia, M. Synthesis of aspartame by thermolysin: an x-ray structural study (2014), ACS Med. Chem. Lett., 5, 706-710.
[Chen 2012] Chen, F.; Zhang, F.; Du, F.; Wang, A.; Gao, W.; Wang, Q.; Yin, X.; Xie, T. A novel and efficient method for the immobilization of thermolysin using sodium chloride salting-in and consecutive microwave irradiation (2012), Biores. Technol., 115, 158-163.
[Sato 2012] Sato, Y.; Toyoda, T.; Shimizu-Ibuka, A.; Tamura, T.; Kobayashi-Hattori, K.; Nakamura, T.; Arai, S.; Mura, K. Novel angiotensin I-converting enzyme inhibitory peptides found in a thermolysin-treated elastin with antihypertensive activity (2012), Biosci. Biotechnol. Biochem., 76, 1329-1333.
[Adekoya 2014] Adekoya, O.; Sjoeli, S.; Wuxiuer, Y.; Bilto, I.; Marques, S.; Santos, M.; Nuti, E.; Cercignani, G.; Rossello, A.; Winberg, J.; Sylte, I. Inhibition of pseudolysin and thermolysin by hydroxamate-based MMP inhibitors (2014), Eur. J. Med. Chem., 89, 340-348.
[Ke 2013] Ke, Q.; Chen, A.; Minoda, M.; Yoshida, H. Safety evaluation of a thermolysin enzyme produced from Geobacillus stearothermophilus (2013), Food Chem. Toxicol., 59, 541-548.
[Hardre 2014] Hardre, H.; Kuhn, L.; Albrieux, C.; Jouhet, J.; Michaud, M.; Seigneurin-Berny, D.; Falconet, D.; Block, M.; Marechal, E. The selective biotin tagging and thermolysin proteolysis of chloroplast outer envelope proteins reveals information on protein topology and association into complexes (2014), Front. Plant Sci., 5, 203.
[Guinane 2015] Guinane, C.; Kent, R.; Norberg, S.; O'Connor, P.; Cotter, P.; Hill, C.; Fitzgerald, G.; Stanton, C.; Ross, R. Generation of the antimicrobial peptide caseicin A from casein by hydrolysis with thermolysin enzymes (2015), Int. Dairy J., 49, 1-7.
[Menach 2012] Menach, E.; Yasukawa, K.; Inouye, K. Effects of site-directed mutagenesis of Asn116 in the beta-hairpin of the N-terminal domain of thermolysin on its activity and stability (2012), J. Biochem., 152, 231-239.
[Yang 2013] Yang, J.; Li, J.; Mai, Z.; Tian, X.; Zhang, S. Purification, characterization, and gene cloning of a cold-adapted thermolysin-like protease from Halobacillus sp. SCSIO 20089 (2013), J. Biosci. Bioeng., 115, 628-632.
[Kim 2015] Kim, C.; Lee, D.; Lee, C.; Ahn, I. Dityrosine-based substrates for the selective and sensitive assay of thermolysin (2015), J. Ind. Eng. Chem., 21, 248-253.
[Ripp 2018] Ripp, S.; Turunen, P.; Minot, E.D.; Rowan, A.E.; Blank, K.G. Deciphering design principles of Foerster resonance energy transfer-based protease substrates thermolysin-like protease from Geobacillus stearothermophilus as a test case (2018), ACS Omega, 3, 4148-4156 .
[Osago 2018] Osago, H.; Kobayashi-Miura, M.; Hamasaki, Y.; Hara, N.; Hiyoshi, M.; Tsuchiya, M. Complete solubilization of cartilage using the heat-stable protease thermolysin for comprehensive GAG analysis (2018), Anal. Biochem., 548, 115-118 .
[Rocha-Martin 2018] Rocha-Martin, J.; Fernandez-Lorente, G.; Guisan, J. Sequential hydrolysis of commercial casein hydrolysate by immobilized trypsin and thermolysin to produce bioactive phosphopeptides (2018), Biocatal. Biotransform., 36, 159-171 .
[Chura-Chambi 2018] Chura-Chambi, R.M.; Fraga, T.R.; da Silva, L.B.; Yamamoto, B.B.; Isaac, L.; Barbosa, A.S.; Morganti, L. Leptospira interrogans thermolysin refolded at high pressure and alkaline pH displays proteolytic activity against complement C3 (2018), Biotechnol. Rep., 19, e00266 .